Organism: Homo sapiens
Source: CORUM
Cell line: plasma
Purification: affinity chromatography technology
Reference: PMID 6448849

Subunits (2):
- HRG (histidine rich glycoprotein): Histidine-rich glycoprotein
- PLG (plasminogen): Plasminogen

Complex: HRG-PLG complex
Circulating plasminogen in blood is reversibly complexed with HRG, thereby reducing the “effective” plasminogen concentration and producing an antifibrinolytic effect. (PMID:6448849)
Functions: negative regulation of plasminogen activation; negative regulation of fibrinolysis
Drugs: We have not found any information about the effect of aminocaproic acid, tranexamic acid, aprotinin, reteplase, tenecteplase, urokinase, and alteplase on the HRG-PLG complex.
